Myricetin attenuates hypoxic-ischemic brain damage in neonatal rats via NRF2 signaling pathway
Myricetin attenuates hypoxic-ischemic brain damage in neonatal rats via NRF2 signaling pathway. Tingting Chen, et al. Front Pharmacol. 2023;14:1134464. PMC10031108, F9

Diagram of the potential mechanisms involved the neuroprotective effects of myricetin against HI-induced brain injury or CoCl2 induced PC12 injury.

Automatic matches of the figure's words to Homo sapiens gene names (unchecked): BAX, APAF1, CUL3, KEAP1
Automatic matches of the figure's words to Mus musculus gene names (unchecked): Bax, Apaf1, Nq1, Cul3, Keap1
